Structural changes in lamin A/C
Key event 2279, AOP-Wiki

Level of organisation: Cellular
Upstream events: Increased LMNA Mutation
Downstream events: Altered Signaling Pathways

Part of:
- Increased LMNA gene mutation leading to heart failure (AOP 550, as key event)